Organism: Staphylococcus aureus subsp. aureus N315
Source: RegPrecise 3
Regulator type: Transcription factor
Regulation mode: activator
Size: 2 genes in 1 operons
Method: comparative genomics reconstruction; positions are relative to the first gene's start codon

Regulated operons:
Operon hrtB-hrtA
  Site: GTTCATATT-(2)-GTTCATATT at -68 (score 10.1)
  hrtB (SA2150): heme ABC transporter, permease protein
  hrtA (SA2149): heme ABC transporter, ATP-binding protein

Regulon: HssR regulon
Biological process: Heme efflux
Effector: HssS, sensor histidine kinase (heme)
Regulator family: OmpR
Regulator locus tag: SA2151
Regulog: HssR - Staphylococcaceae
